Pathway figure: EPHB4 inhibition activates ER stress to promote immunogenic cell death of prostate cancer cells
Paper: EPHB4 inhibition activates ER stress to promote immunogenic cell death of prostate cancer cells. Vinay Sagar, et al. Cell Death Dis. 2019 Nov;10(11):801. PMC6805914, F7
Text mining of the figure suggests these Homo sapiens genes: EPHB4, SRC, MYC, EIF2A
Text mining of the figure suggests these Mus musculus genes: Ephb4, Src, Myc, Eif2a

Caption: EPHB4 promote signaling through SRC-P38MAPK-4EBP1 pathway that leads to activation of MYC and MYC mediated metabolism for cell growth and survival in prostate cancer cells. DAMPs are located intracellularly and hence are unrecognizable by the immune system. EPHB4 inhibition decreases cap-dependent translation of MYC by suppressing SRC-p38MAPK-4EBP1 pathway. Suppression of SRC-p38MAPK-4EBP1 leads to a decrease in GLUT3 expression, which in turn leads to a reduced uptake of glucose and a drop in the ATP levels. This effect induces ER stress and tumor cell death characterized by ICD, including phosphorylation of eIF2α, increased cell surface calreticulin levels, and release of HMGB1 and ATP
